Regulon: PdxQ regulon
Species: Geobacillus kaustophilus HTA426
Database: RegPrecise 3
Biological process: Pyridoxine/pyridoxal homeostasis
Regulator family: GntR/MocR
Regulator locus tag: GK0738
Regulog: PdxQ - Bacillales
Regulator type: Transcription factor
Size: 3 genes in 1 operons
Method: comparative genomics reconstruction; positions are relative to the first gene's start codon

Regulated operons:
- pdxO2-rhtB-GOG3382. Site: CTGACAT-(16)-TTGTCAC-(7)-ATGTCAG at -109 (score 12.1). Genes: pdxO2 (GK0739): Pyridoxamine 5'-phosphate oxidase-related, FMN-binding; rhtB (GK0740): Threonine efflux protein; GOG3382 (GK0741): Solo B3/4 domain (OB-fold DNA/RNA-binding) of Phe-aaRS-beta.
